A KEGG ortholog group

## Pathways
* Herpes simplex virus 1 infection (map05168)

## Networks
* Herpes simplex virus 1 (HSV-1) (nt06168)
* HSV VP16 to Oct-1-mediated transcription (N00588)

## Functional classification
* KEGG Orthology (KO) > Brite Hierarchies > Viral protein families > Viral proteins
* Viral proteins > dsDNA viruses > Human herpes simplex virus 1/2

Name of this ortholog: Simplexvirus major viral transcription factor ICP4
KEGG ortholog K19445
Symbol: ICP4, RS1

## References
* Papavassiliou AG et al. The interaction of ICP4 with cell/infected-cell factors and its state of phosphorylation modulate differential recognition of leader sequences in herpes simplex virus DNA. EMBO J 10:397-406 (1991) PMID:1846804
